One subsystem of OptFlux repository model Arabidopsis_core_model, a genome-scale metabolic model of Arabidopsis thaliana: 3 reactions and 9 genes.

reaction | equation | compartment | EC | gene rule | PMID
inorganic PPiase | H2O, water + Diphosphate, Pyrophosphate => 2 Orthophosphate | chloroplast | 3.6.1.1 | PPa6 [AT5G09650] | -
inorganic PPiase | H2O, water + Diphosphate, Pyrophosphate => H+, proton + 2 Orthophosphate | cytosol | 3.6.1.1 | PPa3 [AT2G46860] or PPa1 [AT1G01050] or PPa4 [AT3G53620] or PPa2 [AT2G18230] | -
PPi-dep.  Phosphofructokinase | Fructose 6-phosphate + Diphosphate, Pyrophosphate <=> H+, proton + Orthophosphate + Fructose 1,6-bisphosphate | cytosol | 2.7.1.90 | AT1G20950 or AT1G76550 or AT1G12000 or MEE51 [AT4G04040] | -

Subsystem: pyrophosphate recycling